RbkR - Sulfolobales
Sulfolobales, RegPrecise 3

Biological process: Riboflavin biosynthesis
Effector: Flavin mononucleotide
Regulator family: [Other]
Regulator type: Transcription factor
Genomes: Sulfolobus solfataricus P2 (6 genes); Sulfolobus tokodaii str. 7 (5 genes); Sulfolobus acidocaldarius DSM 639 (6 genes); Metallosphaera sedula DSM 5348 (6 genes); Sulfolobus islandicus Y.N.15.51 (6 genes)
Most common sites: ATGAGTAAATACTTTT, CTTGGTATATACTAAT, ATGAGTAATTAATATT, TCGAGTATTTACTTAT, ATTAGTACATACGCTT, ATGAGTATTTACTAAT

Regulated gene orthologs, most conserved first:
- ribB (3,4-dihydroxy-2-butanone 4-phosphate synthase): 5 of 5 genomes (SSO0402, ST0392, Saci_0822, Msed_0046, YN1551_1109)
- ribE (Riboflavin synthase archaeal (EC 2.5.1.9)): 5 of 5 genomes (SSO0401, ST0393, Saci_0821, Msed_0047, YN1551_1108)
- ribH (6,7-dimethyl-8-ribityllumazine synthase (EC 2.5.1.9)): 5 of 5 genomes (SSO0400, ST0394, Saci_0820, Msed_0048, YN1551_1107)
- arfA (GTP cyclohydrolase III (EC 3.5.4.29)): 5 of 5 genomes (SSO0399, ST0395, Saci_0819, Msed_0049, YN1551_1106)
- ribT (Predicted riboflavin transporter ribT): 5 of 5 genomes (SSO0290, ST0691, Saci_1045, Msed_0426, YN1551_0996)
- pyrD (Pyrimidine deaminase archaeal predicted (EC 3.5.4.26)): 4 of 5 genomes (SSO0398, Saci_0818, Msed_0050, YN1551_1105)
